Organism: Methanosarcina mazei (strain ATCC BAA-159 / DSM 3647 / Goe1 / Go1 / JCM 11833 / OCM 88) (Methanosarcina frisia)

Sub-pathway: D-ribose 5-phosphate from D-ribulose 5-phosphate (non-oxidative stage)
Step 1 of 1: Ribose-5-phosphate isomerase A, gene rpiA (MM_0073), UniProt Q8Q0R3, EC 5.3.1.6
  aldehydo-D-ribose 5-phosphate = D-ribulose 5-phosphate [RHEA:14657]
  Function: Catalyzes the reversible conversion of ribose-5-phosphate to ribulose 5-phosphate.
  Evidence for the pathway: by sequence model

Pathway: pentose phosphate pathway (carbohydrate degradation) in Methanosarcina mazei (strain ATCC BAA-159 / DSM 3647 / Goe1 / Go1 / JCM 11833 / OCM 88) (Methanosarcina frisia).
